UDP-3-O-acylglucosamine N-acyltransferase (gene LPXD, UniProt Q8A014, HMDBP13846)

Organism: Bacteroides thetaiotaomicron VPI-5482
EC: 2.3.1.191
Specific function: Catalyzes the N-acylation of UDP-3-O-acylglucosamine using 3-hydroxyacyl-ACP as the acyl donor. Is involved in the biosynthesis of lipid A, a phosphorylated glycolipid that anchors the lipopolysaccharide to the outer membrane of the cell.
Domains: Hexapep; (PF00132), LpxD (PF04613)

Pathways
Lipopolysaccharide biosynthesis (map00540); LPS lipid A biosynthesis

Associated metabolites
Lipopolysaccharide

Gene Ontology
Biological process: lipid A biosynthetic process
Molecular function: N-acyltransferase activity

References
PMID 12663928